A glycan

Properties
* Mass: 721.6
* Composition: (GalA)1 (Glc)2 (GlcNAc)1

The glycan described above: (GalA)1 (Glc)2 (GlcNAc)1
KEGG glycan G07805

Cross-references
* CCSD
* GlyTouCan: G09480GI
* JCGGDB: JCGG-STR013483
